Schematic illustration of Notch signaling pathway
Notch Signaling and T-Helper Cells in EAE/MS. Ribal Bassil, et al. Clin Dev Immunol. 2013;2013:570731. PMC3845449, F1

Schematic illustration of Notch signaling pathway. Binding of the extracellular part of Notch receptor to ligands of the Delta and Jagged families induces proteolytic cleavage of Notch, releasing the intracellular part of the protein (NICD). NICD is then translocated to the nucleus and binds to the nuclear transcription factor RBP-Jκ inducing its conversion from a repressor into an activator to stimulate the transcription of Notch target genes.

Candidate Homo sapiens genes, from OCR of the figure and alias matching: ERVK-8, ERVK-10, ERVK-9, ERVK-21, ERVK-18, ERVK-25, ERVK-24, ERVK-19, CD4, RBPJ, NOTCH1, NOTCH2, NOTCH3, NOTCH4, DLK1, DLL1
